Organism: Homo sapiens
Source: UbiBrowser, known E3 ligase substrates

Substrates (22):
- ADRB2 (adrenoceptor beta 2): PMID 22199232
- AURKA (aurora kinase A): PMID 34002003
- BHLHE40 (basic helix-loop-helix family member e40): PMID 11278694
- CLU (clusterin): PMID 22532874
- DVL2 (dishevelled segment polarity protein 2): PMID 20639871
- EPAS1 (endothelial PAS domain protein 1): PMID 15574766
- ERN1 (endoplasmic reticulum to nucleus signaling 1): PMID 41381506
- FN1 (fibronectin 1): PMID 15262424
- HIF1A (hypoxia inducible factor 1 subunit alpha): PMID 20078552
- HIF1AN (hypoxia inducible factor 1 subunit alpha inhibitor): PMID 17132228
- HIF3A (hypoxia inducible factor 3 subunit alpha): PMID 19243301
- HNRNPD (heterogeneous nuclear ribonucleoprotein D): PMID 22086907
- IREB2 (iron responsive element binding protein 2): PMID 15777842
- MAP1LC3B (microtubule associated protein 1 light chain 3 beta): PMID 30902965
- POLR2G (RNA polymerase II subunit G): PMID 12912922
- PPARG (peroxisome proliferator activated receptor gamma): PMID 32589900
- PRKCI (protein kinase C iota): PMID 11574546
- RPTOR (regulatory associated protein of MTOR complex 1): PMID 34290272
- SKP2 (S-phase kinase associated protein 2): PMID 21358672
- TGFBR1 (transforming growth factor beta receptor 1): PMID 29662646
- USP20 (ubiquitin specific peptidase 20): PMID 15776016
- USP33 (ubiquitin specific peptidase 33): PMID 12056827

E3 family: SOCS_VHL_BC-box
E3 ubiquitin ligase: VHL (von Hippel-Lindau tumor suppressor)
